Automatic matches of the figure's words to Homo sapiens gene names (unchecked): GABPA, NFE2L2, GTF2H1, SQSTM1, KHDRBS1, NUP62, DCTN4, PIK3CA, PIK3CB, PIK3CD, PIK3CG, PIK3R3, PIK3R4, PIK3R5, PIK3R6, PIK3R1, PIK3R2, TP53, TP63, TP73, PRKAA1, PRKAA2, PRKAB1, PRKAB2, PRKAG1, PRKAG2, PRKAG3, MTOR

Caption: Exposure to environmental stressors induces the production of reactive oxygen species (ROS), thereby impacting autophagy through mTOR-dependent routes. Autophagy activation is achieved by inhibiting the PI3K-AKT-mTOR axis or by stimulating AMPK to suppress the mTOR signaling pathway. Moreover, p53 instigates AMPK activation and can lead to mTOR inhibition. The antioxidant factor Nrf2 and the autophagy-associated protein p62 mutually enhance each other’s expression
Paper: Unveiling the nexus between environmental exposures and testicular damages: revelations from autophagy and oxidative stress imbalance. Xiuwen Kong, et al. Cell Death Discov. 2025;11(NA). PMC12122914, F2
Pathway figure: Principal pathways governing autophagy regulation in response to environmental stimuli
